MNXR194285: inositol phosphorylceramide synthase

Reaction: a 1,2-diacyl-sn-glycerol (MNXM1108364) + a 1D-myo-inositol-1-phospho-N-[(R)-2-hydroxy-very-long-chain fatty acyl]-(R)-4-hydroxysphingoid base (MNXM1133240) = an N-(2R-hydroxy-very-long-chain fatty acyl)-(R)-4-hydroxysphingoid base (MNXM1133236) + a 1,2-diacyl-sn-glycero-3-phospho-(1D-myo-inositol) (MNXM1364165)
Mass and charge balanced.
Compounds:
- a 1,2-diacyl-sn-glycerol (MNXM1108364; chebi:17815), C5H6O5*2, charge 0, SMILES [*]C(=O)OC[C@H](CO)OC([*])=O
- a 1D-myo-inositol-1-phospho-N-[(R)-2-hydroxy-very-long-chain fatty acyl]-(R)-4-hydroxysphingoid base (MNXM1133240; chebi:155926), C12H21NO13P*2, charge -1, SMILES [*][C@@H](O)C(=O)N[C@@H](COP(=O)([O-])O[C@@H]1[C@H](O)[C@H](O)[C@@H](O)[C@H](O)[C@H]1O)[C@H](O)[C@@H]([*])O
- an N-(2R-hydroxy-very-long-chain fatty acyl)-(R)-4-hydroxysphingoid base (MNXM1133236; chebi:155886), C6H11NO5*2, charge 0, SMILES [*][C@@H](O)C(=O)N[C@@H](CO)[C@H](O)[C@@H]([*])O
- a 1,2-diacyl-sn-glycero-3-phospho-(1D-myo-inositol) (MNXM1364165; chebi:57880), C11H16O13P*2, charge -1, SMILES [*]C(=O)OC[C@H](COP(=O)([O-])O[C@@H]1[C@H](O)[C@H](O)[C@@H](O)[C@H](O)[C@H]1O)OC([*])=O
EC numbers: 2.7.1.227 (inositol phosphorylceramide synthase)

The same reaction in each source database:
- Rhea 64536: an N-(2R-hydroxy-very-long-chain fatty acyl)-(R)-4-hydroxysphingoid base + a 1,2-diacyl-sn-glycero-3-phospho-(1D-myo-inositol) = a 1D-myo-inositol-1-phospho-N-[(R)-2-hydroxy-very-long-chain fatty acyl]-(R)-4-hydroxysphingoid base + a 1,2-diacyl-sn-glycerol
